MNXR195217: indoleamine 2,3-dioxygenase

Reaction: 5-Methoxy-N-formylkynurenine = 5-Methoxy-DL-tryptophan + O2
Mass and charge balanced.
Compounds:
- 5-Methoxy-N-formylkynurenine (MNXM1133084; sabiorkM:32249), C12H14N2O5, charge 0, SMILES COC1=CC(C(=O)CC(N)C(=O)O)=C(N=CO)C=C1
- 5-Methoxy-DL-tryptophan (MNXM1133085; chebi:194846), C12H14N2O3, charge 0, SMILES COC1=CC2=C(C=C1)NC=C2CC(N)C(=O)O
- O2 (MNXM735438; chebi:15379), O2, charge 0, SMILES O=O
EC numbers: 1.13.11.52 (indoleamine 2,3-dioxygenase)

The same reaction in each source database:
- SABIO-RK 15839: O2 + 5-Methoxy-DL-tryptophan = 5-Methoxy-N-formylkynurenine
